octanoate + ATP + CoA = octanoyl-CoA + AMP + diphosphate
Rhea reaction RHEA:33631

Left side:
- octanoate: CHEBI:25646; formula C8H15O2, charge -1; SMILES CCCCCCCC(=O)[O-]
- ATP [ATP(4−)]: CHEBI:30616; formula C10H12N5O13P3, charge -4; SMILES Nc1ncnc2c1ncn2[C@@H]1O[C@H](COP(=O)([O-])OP(=O)([O-])OP(=O)([O-])[O-])[C@@H](O)[C@H]1O
- CoA [coenzyme A(4−)]: CHEBI:57287; formula C21H32N7O16P3S, charge -4; SMILES CC(C)(COP(=O)([O-])OP(=O)([O-])OC[C@H]1O[C@@H](n2cnc3c(N)ncnc32)[C@H](O)[C@@H]1OP(=O)([O-])[O-])[C@@H](O)C(=O)NCCC(=O)NCCS
Right side:
- octanoyl-CoA [octanoyl-CoA(4−)]: CHEBI:57386; formula C29H46N7O17P3S, charge -4; SMILES CCCCCCCC(=O)SCCNC(=O)CCNC(=O)[C@H](O)C(C)(C)COP(=O)([O-])OP(=O)([O-])OC[C@H]1O[C@@H](n2cnc3c(N)ncnc32)[C@H](O)[C@@H]1OP(=O)([O-])[O-]
- AMP [adenosine 5'-monophosphate(2−)]: CHEBI:456215; formula C10H12N5O7P, charge -2; SMILES Nc1ncnc2c1ncn2[C@@H]1O[C@H](COP(=O)([O-])[O-])[C@@H](O)[C@H]1O
- diphosphate [diphosphate(3−)]: CHEBI:33019; formula HO7P2, charge -3; SMILES O=P([O-])([O-])OP(=O)([O-])O
Reaction SMILES (left to right): CCCCCCCC(=O)[O-].NC1=NC=NC2=C1N=CN2[C@@H]1O[C@H](COP(=O)([O-])OP(=O)([O-])OP(=O)([O-])[O-])[C@@H](O)[C@H]1O.CC(C)(COP(=O)([O-])OP(=O)([O-])OC[C@H]1O[C@@H](N2C=NC3=C2N=CN=C3N)[C@H](O)[C@@H]1OP(=O)([O-])[O-])[C@@H](O)C(=O)NCCC(=O)NCCS>>CCCCCCCC(=O)SCCNC(=O)CCNC(=O)[C@H](O)C(C)(C)COP(=O)([O-])OP(=O)([O-])OC[C@H]1O[C@@H](N2C=NC3=C2N=CN=C3N)[C@H](O)[C@@H]1OP(=O)([O-])[O-].NC1=NC=NC2=C1N=CN2[C@@H]1O[C@H](COP(=O)([O-])[O-])[C@@H](O)[C@H]1O.O=P([O-])([O-])OP(=O)([O-])O
Status: approved, chemically balanced.
Gene Ontology function: GO:0031956 medium-chain fatty acid-CoA ligase activity
Specific form of: a medium-chain fatty acid + ATP + CoA = a medium-chain fatty acyl-CoA + AMP + diphosphate (RHEA:48340)

Enzymes curated in Swiss-Prot (28 proteins, 12 organisms):
- Arabidopsis thaliana (Mouse-ear cress): 4CLL9, 4-coumarate--CoA ligase-like 9 (Q84P23; physiological direction left-to-right; experimental; PMID:18267944)
- Bos taurus (Bovine): ACSF2, Medium-chain acyl-CoA ligase ACSF2, mitochondrial (Q17QJ1; by similarity); ACSM1, Acyl-coenzyme A synthetase ACSM1, mitochondrial (Q9BEA2; physiological direction left-to-right; experimental; PMID:11382754)
- Escherichia coli (strain K12): fadK, Medium-chain fatty-acid--CoA ligase (P38135; experimental; PMID:15213221, PMID:19477415); fadD, Long-chain-fatty-acid--CoA ligase (P69451; physiological direction left-to-right; experimental; PMID:15213221)
- Homo sapiens (Human): ACSM4, Acyl-coenzyme A synthetase ACSM4, mitochondrial (P0C7M7; physiological direction left-to-right; by similarity); ACSM1, Acyl-coenzyme A synthetase ACSM1, mitochondrial (Q08AH1; physiological direction left-to-right; by similarity); ACSM2A, Acyl-coenzyme A synthetase ACSM2A, mitochondrial (Q08AH3; physiological direction left-to-right; by similarity); ACSM3, Acyl-coenzyme A synthetase ACSM3, mitochondrial (Q53FZ2; physiological direction left-to-right; experimental; PMID:11772874); ACSM2B, Acyl-coenzyme A synthetase ACSM2B, mitochondrial (Q68CK6; physiological direction left-to-right; experimental; PMID:10434065); ACSF2, Medium-chain acyl-CoA ligase ACSF2, mitochondrial (Q96CM8; experimental; PMID:17762044)
- Mus musculus (Mouse): Acsm3, Acyl-coenzyme A synthetase ACSM3, mitochondrial (Q3UNX5; physiological direction left-to-right; by similarity); Acsm4, Acyl-coenzyme A synthetase ACSM4, mitochondrial (Q80W40; physiological direction left-to-right; by similarity); Acsm2, Acyl-coenzyme A synthetase ACSM2, mitochondrial (Q8K0L3; physiological direction left-to-right; by similarity); Acsf2, Medium-chain acyl-CoA ligase ACSF2, mitochondrial (Q8VCW8; by similarity); Acsm1, Acyl-coenzyme A synthetase ACSM1, mitochondrial (Q91VA0; physiological direction left-to-right; experimental; PMID:11470804, PMID:12709059)
- Mycobacterium avium: mig, Medium-chain acyl-CoA ligase Mig (O33855; physiological direction left-to-right; experimental; PMID:11690636, PMID:19477415)
- Mycobacterium tuberculosis (strain ATCC 25618 / H37Rv): fadD6, Medium/long-chain-fatty-acid--CoA ligase FadD6 (O05307; physiological direction left-to-right; experimental; PMID:15984864); fadD19, Medium/long-chain-fatty-acid--CoA/3-oxocholest-4-en-26-oate--CoA ligase (P9WQ51; physiological direction left-to-right; experimental; PMID:15984864)
- Rattus norvegicus (Rat): Acsm2, Acyl-coenzyme A synthetase ACSM2, mitochondrial (O70490; physiological direction left-to-right; by similarity); Acsf2, Medium-chain acyl-CoA ligase ACSF2, mitochondrial (Q499N5; by similarity); Acsm3, Acyl-coenzyme A synthetase ACSM3, mitochondrial (Q6SKG1; physiological direction left-to-right; by similarity); Acsm4, Acyl-coenzyme A synthetase ACSM4, mitochondrial (Q7TN78; physiological direction left-to-right; experimental; PMID:12709059)
- Saccharomyces cerevisiae (strain ATCC 204508 / S288c) (Baker's yeast): FAA2, Long-chain-fatty-acid--CoA ligase 2 (P39518; physiological direction left-to-right; experimental; PMID:8206942)
- Danio rerio (Zebrafish) (Brachydanio rerio): acsf2, Medium-chain acyl-CoA ligase ACSF2, mitochondrial (Q0P4F7; by similarity)
- Macaca fascicularis (Crab-eating macaque) (Cynomolgus monkey): ACSF2, Medium-chain acyl-CoA ligase ACSF2, mitochondrial (Q4R4Z9; by similarity)
- Pongo abelii (Sumatran orangutan) (Pongo pygmaeus abelii): ACSF2, Medium-chain acyl-CoA ligase ACSF2, mitochondrial (Q5R9G9; by similarity); ACSM3, Acyl-coenzyme A synthetase ACSM3, mitochondrial (Q5REV5; physiological direction left-to-right; by similarity)

Literature: PMID:15984864, PMID:15213221, PMID:19477415, PMID:18267944, PMID:11772874, PMID:17762044, PMID:8206942, PMID:11470804, PMID:12709059
